# CPSF1
Organism: Homo sapiens

Complexes listed under this subunit:
1. CPSF4, PAPOLA, CPSF1, WDR33 [PDB; PDB:8r8r]
2. CPSF1, WDR33 [PDB; PDB:6bly, PDB:6bm0, PDB:6f9n]
3. CPSF4, CPSF1, WDR33 [PDB; PDB:8e3i, PDB:6fuw, PDB:6dnh, PDB:8e3q]